MNXR181062: alcohol dehydrogenase [NAD(P)+]

Reaction: (2E,6E)-farnesal + H(+) + NADPH = (3R,6E)-nerolidol + NADP(+)
Mass and charge balanced.
Compounds:
- (2E,6E)-farnesal (MNXM1368735; chebi:15894), C15H24O, charge 0, SMILES CC(C)=CCC/C(C)=C/CC/C(C)=C/C=O
- H(+) (MNXM1; mnx:PROTON), H, charge 1, SMILES [H+]
- NADPH (MNXM738702; chebi:57783), C21H26N7O17P3, charge -4, SMILES NC(=O)C1=CN([C@@H]2O[C@H](COP(=O)([O-])OP(=O)([O-])OC[C@H]3O[C@@H](N4C=NC5=C4N=CN=C5N)[C@H](OP(=O)([O-])[O-])[C@@H]3O)[C@@H](O)[C@H]2O)C=CC1
- (3R,6E)-nerolidol (MNXM4176; chebi:59959), C15H26O, charge 0, SMILES C=C[C@](C)(O)CC/C=C(\C)CCC=C(C)C
- NADP(+) (MNXM5; chebi:58349), C21H25N7O17P3, charge -3, SMILES NC(=O)C1=CC=C[N+]([C@@H]2O[C@H](COP(=O)([O-])OP(=O)([O-])OC[C@H]3O[C@@H](N4C=NC5=C4N=CN=C5N)[C@H](OP(=O)([O-])[O-])[C@@H]3O)[C@@H](O)[C@H]2O)=C1
EC numbers: 1.1.1.71 (alcohol dehydrogenase [NAD(P)(+)])

The same reaction in each source database:
- ModelSEED rxn35726 (alcohol dehydrogenase [NAD(P)+]; ALCOHOL-DEHYDROGENASE-NADP+-RXN.c.metaexp.2-TRANS6-TRANS-FARNESAL_CPD-8843_NADP_NADPH; alcohol dehydrogenase [NAD(P)]; alcohol:NAD(P)+ oxidoreductase; aldehyde reductase (NADPH/NADH); retinal reductase): NADP + (3R,6E)-Nerolidol = NADPH + H+ + 2-trans,6-trans-Farnesal
